Pathway figure: HHLA2 interaction with two receptors to regulate T cell functions
Paper: A new B7:CD28 family checkpoint target for cancer immunotherapy: HHLA2. Yanping Xiao, et al. Clin Cancer Res. 2015 May 15;21(10):2201-2203. PMC4433776, F1
Text mining of the figure suggests these Homo sapiens genes: APC, HHLA2, TMIGD2

Caption: Model for HHLA2 interaction with two receptors to regulate T cell functions. Concomitant with T cell receptor (TCR) signaling, TMIGD2 on naïve T cells interacts with HHLA2 on APCs and costimulates T cell proliferation and cytokine production via a pathway involving AKT phosphorylation. With repetitive T cell activation, expression of TMIGD2 is gradually lost, allowing expression of a second receptor to become dominant. HHLA2 on APCs or tumor cells can interact with this second receptor and exert a coinhibitory function.
